Pathway figure: Constitutive control of AKT-1 gene expression by JUNB / CJUN in ALK+ anaplastic large cell lymphoma: a novel crosstalk mechanism
Paper: Constitutive control of AKT-1 gene expression by JUNB / CJUN in ALK+ anaplastic large cell lymphoma: a novel crosstalk mechanism. Vassilios Atsaves, et al. Leukemia. 2015 Nov;29(11):2162-2172. PMC4633353, F7
Text mining of the figure suggests these Homo sapiens genes: SRC, MTOR, JUNB, JAK3, JUN, STAT3

Caption: On the basis of our findings shown here and the current knowledge from published data, we propose the following model in ALK+ ALCL. The PI3K/AKT pathway is constitutively active in ALK+ ALCL due largely to the direct physical interaction of NPM-ALK with PI3K. This PI3K-dependent pathway is highly conducive to determining the phenotype of ALCL, which is characterized by apoptosis and cell cycle deregulation. In addition, AKT is regulated at the transcriptional level by AP-1 and STAT3 through protein-DNA interactions in the upstream or downstream region of the AKT1 promoter, respectively. AP-1 members of the Jun family, JUNB and CJUN, play important roles in the pathogenesis of ALK+ ALCL. CJUN is activated through phosphorylation by JNKs in a NPM-ALK-dependent manner, whereas JUNB levels are regulated by NPM-ALK at the transcriptional level through MEK/ERK and Ets-1 transcription factor, and at the translational level through mTOR, . Moreover, the JAK/STAT pathway is directly activated by NPM-ALK, and STAT3 is overexpressed and highly activated in ALK+ALCL, . JUNB/CJUN and STAT3, in turn transcriptionally regulate AKT1 and possibly AKT2 and AKT3, thus contributing to AKT overexpression in ALK+ ALCL. Taken together, in addition to the ALK kinase-associated activation of downstream kinases, a functional crosstalk between AP1 transcription factors, JAK/STAT and AKT exists and further contributes to cell cycle and apoptosis deregulation and ultimately to oncogenesis of ALK+ ALCL.
